THBS1 (thrombospondin 1)
Signalling relations curated in SPIKE. Organism: Homo sapiens.

Member of: THBSs (family)
Upstream: MIR19A inhibits (-) THBS1. Western blot [Doebele 2010, PMID 20299512]
Upstream: MIR18A inhibits (-) THBS1. Western blot [Doebele 2010, PMID 20299512]
Upstream: PRMT6 inhibits (-) THBS1 by transcription regulation [Michaud-Levesque 2009, PMID 19509293]
Interacts with: FN1 [PMID 19542224]; BGN [PMID 19542224]